Paritaprevir
KEGG drug group DG01820

## Class
* Antiviral
* DG03198  Anti-HCV agent
* DG02001  HCV NS3/4A protease inhibitor

## Members
* D10580  Paritaprevir (USAN/INN)
* D10597  Paritaprevir hydrate (JAN)
